Organisms with evidence: Medicago sativa, Petroselinum crispum, Petunia x hybrida, Rhodotorula glutinis
Source: PlantCyc 17.0

Reaction steps:
1. L-tyrosine => 4-coumarate + ammonium (EC 4.3.1.23, 4.3.1.25)
   no enzyme is linked to this step in the database
2. 4-coumarate + coenzyme A + ATP => (E)-4-coumaroyl-CoA + AMP + pyrophosphate (EC 6.2.1.12)
   enzyme: 4-coumarate coenzyme A ligase [Lithospermum erythrorhizon], encoded by LE4CL-1; activated by Mg2+ (allosteric); evidence: PMID 8564301, 12232327. Note: 4-coumarate coenzyme A ligase (4CL) is the first enzyme involved in the conversion of 4-coumarate to 4-hydroxybenzoate, an important intermediate in the biosynthesis of quinones, general phenylpropanoid biosynthesis, and lignin biosynthesis. Two near full-length cDNAs (LE4CL-1, LE4CL-2), which encode 4-coumarate coenzyme A ligase (4CL), were cloned from a library of Lithospermum erythrorhizon. Genomic southern blot experiments suggested that there are probably three copies of LE4CL-1, whose transcription level was higher than that of LE4CL-2, in the Lithospermum erythrorhizon genome. The enzyme activity was demonstrated in cell free extracts, and was dependent on ATP, Mg2+, and coenzyme A.
   enzyme: 4-coumarate coenzyme A ligase [Arabidopsis thaliana], encoded by 4CL5 (AT3G21230)
   enzyme: 4-Coumarate:coenzyme A ligase [Sorghum bicolor], encoded by Sb04g005210.1; evidence: PMID 22313236. Note: 4-coumarate:CoA ligase (4CL) catalyzes the formation of 4-coumaroyl CoA, a precursor of monolignols. Phylogenetic analysis of the sorghum genome revealed 24 4CL(-like) proteins, five of which cluster with bona fide 4CLs from other species. Using a map-based cloning approach and analysis of two independent mutant alleles, the sorghum brown midrib2 (bmr2) locus was shown to encode 4CL. In vitro enzyme assays indicated that its preferred substrate is 4-coumarate. Missense mutations in the two bmr2 alleles result in loss of 4CL activity, probably as a result of improper folding as indicated by molecular modeling. Bmr2 is the most highly expressed 4CL in sorghum stems, leaves and roots, both at the seedling stage and in pre-flowering plants, but the products of several paralogs also display 4CL activity and compensate for some of the lost activity. The contribution of the paralogs varies between developmental stages and tissues. Gene expression assays indicated that Bmr2 is under auto-regulatory control, as reduced 4CL activity results in over-expression of the defective gene. Several 4CL paralogs are also up-regulated in response to the mutation.
   enzyme: 4-coumarate--CoA ligase [Oryza sativa], encoded by LOC_Os02g08100.1 (LOC_Os02g08100); evidence: PMID 21807887. Note: 4-Coumarate:coenzyme A ligase (4CL; EC 6.2.1.12) is a key enzyme in the phenylpropanoid metabolic pathways for monolignol and flavonoid biosynthesis. Its function is not completely understood in monocotyledons, which display a different monolignol composition and phenylpropanoid profile. In this study, five members of the 4CL gene family in the rice (Oryza sativa) genome were cloned and analyzed. Suppression of the expression of one of them, Os4CL3, resulted in significant lignin reduction, shorter plant growth, and other morphological changes. The 4CL-suppressed transgenics also displayed decreased panicle fertility, which may be attributed to abnormal anther development as a result of disrupted lignin synthesis. This study demonstrates that the rice 4CLs exhibit different in vitro catalytic properties from those in dicots and that 4CL-mediated metabolism in vivo may play important roles in regulating a broad range of biological events over the course of rice growth and development.
   enzyme: 4-coumarate--CoA ligase [Petroselinum crispum], encoded by 4CL2; evidence: PMID 921295, 3169018, 23644174. Note: There are two 4-coumarate:CoA ligase (4CL) isoenzymes in parsley (Petroselinum crispum, enoded by the 4CL1 and 4CL2 genes. The enzymes are specific for cinnamate and its ring-substituted derivatives. Similar activity has been observed with 4-coumarate and ferulate. The enzymes activity increases greatly upon irradiation of the cells. Near full-length cDNAs corresponding to the two genes have been sequenced and their primary structures were deduced. In order to purify the enzymes, RNA isolated from elicitor-treated cells was translated in vitro, and the products were immunoprecipitated with 4CL-specific antiserum and separated by two-dimensional polyacrylamide-gel electrophoresis. The two isoenzymes, which are nearly identical in their primary structures, are indistinguishable with regard to substrate specificity. The 4CL2 gene has been cloned and expressed in Escherichia coli for multiple projects aimed at the recombinant production of flavonoids [PMID 17468269, 23644174].
   enzyme: 4-coumarate:coenzyme A ligase [Pinus massoniana], encoded by 4CL1. Note: The coumarate:coenzyme A ligase 1 gene, isolated from Pinus massoniana Lamb (Pm4CL1), was functionally characterized using transgenic tobacco (Nicotiana tabacum L.) as a model plant. Results revealed that 4CL1 enzyme activity and lignin content in most antisense Pm4CL1 transgenic tobacco lines were decreased as compared to wild-type. In contrast, in the sense Pm4CL1 transgenic tobacco lines, average 4CL1 enzyme activity and lignin content were increased. These results support the participation of Pm4CL1 in lignin biosynthesis in P. massoniana.
   enzyme: 4-coumarate-CoA ligase [Arabidopsis thaliana], encoded by 4CL1 (AT1G51680), 4CL2 (AT3G21240), 4CL3 (AT1G65060); evidence: PMID 10417722. Note: 4-coumarate coenzyme A ligase is encoded by a gene family of three members, 4CL1, 4CL2 and 4CL3. The 4CL1, 4CL2 and 4CL3 proteins were expressed in E. coli where they were shown to have different substrate specificities. 4CL1 has higher substrate specificity for 4-coumarate and caffeate than ferulate. 4CL2 has higher specificity for caffeate than coumarate, and ferulate is not a substrate of 4CL2. 4CL3 has higher specificity for 4-coumarate than caffeate and ferulate. All three proteins are also able to convert cinnamate, albeit with low efficiency, and none would convert sinapate.
   enzyme: 4-coumarate coenzyme A ligase [Arabidopsis thaliana], encoded by 4CL1 (AT1G51680); evidence: PMID 10417722. Note: 4-coumarate coenzyme A ligase is encoded by a gene family of three members, 4CL1, 4CL2 and 4CL3. The 4CL1, 4CL2 and 4CL3 proteins were expressed in E. coli where they were shown to have different substrate specificities. 4CL1 has higher substrate specificity for 4-coumarate and caffeate than ferulate. 4CL2 has higher specificity for caffeate than coumarate, and ferulate is not a substrate of 4CL2. 4CL3 has higher specificity for 4-coumarate than caffeate and ferulate. All three proteins are also able to convert cinnamate, albeit with low efficiency, and none would convert sinapate.
   enzyme: 4-Coumarate:coenzyme A ligase [Panicum virgatum], encoded by Pavirv00037939m; evidence: PMID 21790609. Note: 4-Coumarate:coenzyme A ligase (4CL) is one of the key enzymes involved in the monolignol biosynthethic pathway. Two homologous 4CL genes, Pv4CL1 and Pv4CL2, were identified in switchgrass (Panicum virgatum) through phylogenetic analysis. Gene expression patterns and enzymatic activity assays suggested that Pv4CL1 is involved in monolignol biosynthesis. Stable transgenic plants were obtained with Pv4CL1 down-regulated. RNA interference of Pv4CL1 reduced extractable 4CL activity by 80%, leading to a reduction in lignin content with decreased guaiacyl unit composition. Altered lignification patterns in the stems of RNAi transgenic plants were observed with phloroglucinol-HCl staining. The transgenic plants also had uncompromised biomass yields. The results supports that Pv4CL1, but not Pv4CL2, is the key 4CL isozyme involved in lignin biosynthesis.
   enzyme: 4-coumarate coenzyme A ligase [Lithospermum erythrorhizon], gene not recorded
   enzyme: 4-coumarate:CoA ligase [Hypericum calycinum], encoded by CNL; activated by K+, Mg2+; located in peroxisome; evidence: PMID 22992510. Note: CNL has cinnamate:CoA ligase activity based on in vitro assays. Though CNL can act on a number of substrates, the level of activity is substantially reduced when compounds other than trans-cinnamate are used in the assay. For example, CoA ligase activity is drops by almost 80% when 4-coumarate is used as the substrate. Transcripts of CNL are up-regulated following treatment with a yeast elicitor and prior to production of the hyperxanthone E phytoalexin suggesting that this enzyme helps to shunt trans-cinnamate towards benzenoid compound biosynthesis, such as hyperxanthone E biosynthesis, and away from phenylpropanoid biosynthesis. The activity of this enzyme depends on Mg2+ and K+. Optimal concentrations for these cations are 2.5 and 100 mM, respectively.
   enzyme: 4-coumarate:CoA ligase [Petunia x hybrida], encoded by CNL; located in peroxisome; evidence: PMID 22649270, 22771854. Note: CNL (CiNnamate:CoA Ligase),also known as AAE (Acyl Activating Enzyme), is believed to perform the first committed step in a benzenoid biosynthetic route in Petunia x hybrida [PMID 22771854, 22649270]. Recombinant His-tagged CNL affinity-purified from E.coli showed activity with 4-coumarate, trans-caffeate, and trans-cinnamate in vitro. But, it had the highest affinity for and highest catalytic activity with trans-cinnamate suggesting that this is the preferred endogenous substrate for this enzyme. CNL/AAE did not show any activity with ferulic acid, benzoic acid, or short, medium, or long-chain fatty acids. Its cinnamate:CoA ligase activity was further supported through experiments performed using a chemically refolded recombinant preparation of CNL derived from a cDNA that gives rise to a shorter protein. Several additional types of evidence support the identity of CNL/AAE as a trans-cinnamate:CoA ligase. First, changes in AAE transcripts levels seem to match those observed for other enzymes participating in the floral volatile benzenoid/phenylpropanoid biosynthetic pathway and CNL/AAE transcripts are similarly expressed at a notably higher level in petal limb tissue. Second, RNAi-based analyses reveal that knocking down CNL/AAE transcript levels compromise the ability of the plants to produce benzenoid compounds downstream of benzoyl-CoA such as phenylethylbenzoate and benzylbenzoate. Finally, CNL/AAE localizes to the peroxisome consistent with the localization of another enzyme in this pathway [PMID 22649270, 22771854, 19659733].
3. 3 H+ + (E)-4-coumaroyl-CoA + 3 malonyl-CoA => naringenin chalcone + 3 CO2 + 4 coenzyme A (EC 2.3.1.74)
   enzyme: chalcone synthase [Equisetum arvense], gene not recorded. Note: Enzyme extract from infertile E.arvense shoots was gel filtered and the peak fraction was labelled radioactively for flavonoid products. Followed by analysis on TLC plates and autoradiography. One fraction catalyzed the time-dependent formation of nargenin indicating the presence of chalcone synthase. Further biochemical characterization was carried out to determine substrate specificity as well as inhibitor studies [PMID 21353683].
   enzyme: chalcone synthase [Cannabis sativa], encoded by PKS; evidence: PMID 15120113. Note: This gene was initially thought to encode a protein with olivetolic acid synthase activity. However, when the gene was heterologously expressed in E. coli, the purified enzyme was unable to catalyze the formation of either olivetolate or olivetol. The enzyme was shown, however, to allow for the condensation of coumaroyl-CoA with malonyl-CoA to form 2',4,4',6'-tetrahydroxychalcone.
   enzyme: naringenin-chalcone synthase [Petunia x hybrida], encoded by CHS-A; evidence: PMID 8562849, 2806915, 3016642, 1344889, 16668613. Note: Chalcone Synthase (CHS) is a key enzyme in the biosynthesis of all classes of flavonoids. Despite the fact that Petunia x hybrida contains several genes that resemble CHS, hybridization experiments and sequence analysis have suggested that only one transcriptionally active CHS gene is present in petals. The gene, named CHS-A, has been cloned and studied [PMID 2806915, 2103446], and has been expressed in E. coli with a high efficiency. A 67 bp promoter region directs flower-specific expression, which was shown to depend on sugar [PMID 16668565, 12223616] and gibberellin A3. Variation of the expression of CHS results in changes in the color of flowers. The introduction of CHS-A transgenes, which results in degradation of mRNA and loss of activity, has been used to generate various colors in Petunia plants [PMID 10929102, 16143597, 18763108, 22288551]. The CHS-A gene of Petunia has been used in various engineered pathways for the production of flavonoids [PMID 17468269, 21320631]. For mRNA extraction flower petals of Petunia × hybrida were used
   enzyme: naringenin chalcone synthase [Arabidopsis thaliana], encoded by AT5G13930
   enzyme: aromatic polyketide synthase [Rubus idaeus], encoded by PKS1; evidence: PMID 11437245. Note: A cDNA clone was isolated from cell cultures of rasberry. The cDNA encodes a protein sequence that shares identity with chalcone synthase. The gene named RiPKS1 was recombinantly expressed in E.coli and functionally characterized. The enzyme produced P-coumoryltriactate acid lactone as the main product and chalcone as the minor one.
   enzyme: aromatic polyketide synthase [Rubus idaeus], encoded by PKS3; evidence: PMID 11437245. Note: A cDNA clone was isolated from cell cultures of rasberry. The cDNA encodes a protein sequence that shares identity with chalcone synthase. The gene named RiPKS3 was recombinantly expressed in E.coli and functionally characterized. The enzyme produced chalcone as the main product and P-coumoryltriactate acid lactone.
   enzyme: chalcone synthase [Humulus lupulus], encoded by CHS; evidence: PMID 15170123. Note: The Humulus lupulus gene CHS_H1 was isolated from the cone of hop plants. The gene was heterologously expressed in E. coli. In the presence of p-coumaryl-CoA, the enzyme produced 4-coumaroyltriacetate lactone, bis-noryangonin and (2S)-naringenin (which is reported to be produced both spontaneously or via enzymatic conversion [PMID 15170123]). When isovaleryl-CoA is used as start substrate instead of p-coumaryl-CoA, CHS_H1 was shown to produce not only phlorisovalerophenone but also 6-isobutyl-4-hydroxy-2-pyrone, and 6-(4-methyl-2-oxopentyl)-4-hydroxy-2-pyrone. It is important to note however that, although substantial amounts of 6-isobutyl-4-hydroxy-2-pyrone have been detected in the in vitro experiments, this existence of this compound in the hop cone or beer has not been reported, thereby raising the question as to whether it might be an experimental artifact.
4. naringenin chalcone => (2S)-naringenin (EC 5.5.1.6)
   enzyme: chalcone isomerase [Lotus japonicus], encoded by Lj5g0014981, Lj5g0004759
   enzyme: chalcone isomerase [Hordeum vulgare], gene not recorded; evidence: PMID 12527208. Note: The barley chalcone flavonone isomerase (Cfi ) genes indicated high similarity to the maize Cfi gene, except that the barley gene lacked intron 3. The Cfi gene exists as a single copy in barley. Comparison of alleles obtained from an anthocyanin-less mutant (ant-30) to their corresponding wild type alleles revealed the type of mutation and resulting lack in protein (Cfi) functionality. The results confirmed the hypothesis that the ant30 phenotype is indeed caused by mutations in the Cfi gene. Accession numbers of the sequences submitted to the GenBank: barley Cfi gene genomic sequence AF474923.
   enzyme: chalcone isomerase [Arabidopsis thaliana], encoded by AT3G55120, AT5G66220
   enzyme: chalcone isomerase [Medicago sativa], encoded by CHI1; evidence: PMID 8193301, 10966651, 11955065, 11698411. Note: Chalcone isomerase catalyzes the intramolecular cyclization of bicyclic chalcones (synthesized by EC 2.3.1.74, naringenin-chalcone synthase) into tricyclic (S)-flavanones, an essential step in the biosynthesis of flavonoids, including anthocyanin floral pigments, inducers of Rhizobium nodulation genes, and antimicrobial phytoalexins. In Medicago sativa the enzyme is encoded by two genes - CHI1 and CHI2. The two genes have been cloned and sequenced. Expression studies have shown that expression is high in root tips and entire young roots, but low in effective nodules elicited by wild-type strains of Rhizobium meliloti, and very low in aerial portions of the plant (stems, leaves, flowers). Wounding the cotyledons results in a rapid increase in the transcript level. The CHI1 gene has been cloned and expressed in Escherichia coli, and the recombinant protein has been purified and crystalized in complex with (2S)-naringenin, and the structure has been reported at a resolution of 1.85 A. Two sets of hydrogen bonds may possess critical roles in catalysis. The model suggests that the enzyme catalyzes the reaction by selectively binding an ionized chalcone in a conformation conducive to ring closure in a diffusion-controlled reaction.
   enzyme: chalcone isomerase [Oryza sativa], encoded by OJ1754_E06.14; evidence: PMID 12527208

Genes (21): LE4CL-1, 4CL5, Sb04g005210, LOC_Os02g08100.1, 4CL2, 4CL1, Pavirv00037939m, 4CL3, CNL, PKS, CHS-A, AT5G13930, PKS1, PKS3, CHS, Lj5g0014981, AT3G55120, AT5G66220, CHI1, Lj5g0004759, OJ1754_E06

This is the pathway naringenin biosynthesis (engineered)

Identifier: PWY-7397
Pathway class: Flavonoid Biosynthesis
Expected taxonomic range: Fungi; Viridiplantae
References: PMID 21320631, 11724379, 3738520, 17204442

Summary:
General Background Flavonoids are secondary metabolites formed from phenylpropanoid and fatty acid derivatives and have important functions, acting as UV-B protectors [PMID 11724379], attractors of pollinators and seed dispersers, insect feeding attractors, anti-feedants, signal molecules in legume-rhizobium bacteria interactions [PMID 3738520], and fungicides (for more information, see flavonoid biosynthesis). Flavonoids have also received a lot of attention due to their effect on human health. They are useful for the treatment of several human pathologies [PMID 8597679, 9442297, 11130659, 11287230, 19475406]. However, the widespread use of pharmaceutical flavonoids is currently limited by inefficiencies in both their chemical synthesis and extraction from natural plant sources. As a result, the microbial production of flavonoids has emerged as a potential alternative method for flavonoid production. About This Pathway In plants flavonoids are derived from L-phenylalanine (see phenylpropanoid biosynthesis, initial reactions). In that pathway, 4-coumarate is formed from L-phenylalanine in two steps, catalyzed by EC 4.3.1.25, phenylalanine/tyrosine ammonia-lyase and EC 1.14.13.11, trans-cinnamate 4-monooxygenase, which is a cytochorme P450 hydroxylase. Since the functional expression of plant P450 enzymes is always hard in bacterial systems due to their requirement for anchorage on endoplasmic reticulum and redox partners, this engineered pathway (described in [PMID 21320631]) starts with the enzyme EC 4.3.1.23, tyrosine ammonia-lyase, which converts L-tyrosine to 4-coumarate in a single step. The enzyme selected is from the red yeast Rhodotorula glutinis, since it has a high activity with L-tyrosine [PMID 17204442]. In addition, the pathway was constructed in L-tyrosine overproducing strains of Escherichia coli, to ensure an abundant supply of starting material. The enzyme chosen to catalyze the second step of the pathway (EC 6.2.1.12, 4-coumarate—CoA ligase), is a well-characterized enzyme from Petroselinum crispum (parsley) [PMID 921295, 3169018], selected based on its proven efficacy in similar applications [PMID 17468269, 18333619]. The enzymes catalyzing the last steps (EC 2.3.1.74, naringenin-chalcone synthase and EC 5.5.1.6, chalcone isomerase) are from Petunia x hybrida and Medicago sativa (alfalfa), respectively. Both of these enzymes have been used successfully in similar applications [PMID 17468269, 18333619, 19475406]. One of the difficulties of this pathway is the fact that the first enzyme (EC 4.3.1.23, tyrosine ammonia-lyase) is severely inhibited when the downstream enzymes are present, presumably due to the accumulation of a downstream intermediate(s). This inhibition can be prevented by expressing the downstream enzymes by very strong constitutive promoters. Under those conditions the pathway produced a titer of 136 mg/l of 4-coumarate and 29 mg/l of naringenin [PMID 21320631].
